Organism: Azotobacter vinelandii (strain DJ / ATCC BAA-1303)

Sub-pathway: chorismate from D-erythrose 4-phosphate and phosphoenolpyruvate
Step 2 of 7: 3-dehydroquinate synthase, gene aroB (Avin_45240), UniProt C1DHQ5, EC 4.2.3.4
  7-phospho-2-dehydro-3-deoxy-D-arabino-heptonate = 3-dehydroquinate + phosphate [RHEA:21968]
  Cofactors: Co(2+), Zn(2+), NAD(+)
  Location: Cytoplasm
  Evidence for the pathway: by sequence model

Pathway: chorismate biosynthesis (metabolic intermediate biosynthesis) in Azotobacter vinelandii (strain DJ / ATCC BAA-1303).
